Class: enzyme

Ligands:
- AMG28 (inhibitor, inhibition; pIC50 7.0; human; PMID 36111834)

Target: TAO kinase 2
Family: TAO subfamily
Genes: human TAOK2; mouse Taok2; rat Taok2